Disease: Sialidosis
KEGG disease H00142
Also called: Mucolipidosis I
Category: Inherited metabolic disorder, Lysosomal disease

Sialidosis is an autosomal recessive lysosomal storage disorder caused by deficient activity of sialidase (neuraminidase). The enzymatic defect results in the accumulation of sialidated glycopeptides and oligosaccharides in many organs. The disease is classified into two types: type 1 for the mild form with late-onset and type 2 for the severe form with infantile onset.

Genes:
* NEU1 (neuraminidase 1)

Pathways:
* Lysosome (hsa04142)
* Other glycan degradation (hsa00511)
* Sphingolipid metabolism (hsa00600)

Parent group:
* Glycoproteinoses
* Lysosomal storage disease
* Progressive myoclonic epilepsy

Classification:
* Human diseases in ICD-11 classification > 05 Endocrine, nutritional or metabolic diseases > Metabolic disorders > Inborn errors of metabolism > 5C56  Lysosomal diseases

Cross-references:
* ICD-11: 5C56.21
* MeSH: C537366
* OMIM: 256550

References:
* Heese BA. Current strategies in the management of lysosomal storage diseases. Semin Pediatr Neurol 15:119-26 (2008) doi:10.1016/j.spen.2008.05.005
* Seyrantepe V et al. Molecular pathology of NEU1 gene in sialidosis. Hum Mutat 22:343-52 (2003) doi:10.1002/humu.10268
* Bonten E et al. Characterization of human lysosomal neuraminidase defines the molecular basis of the metabolic storage disorder sialidosis. Genes Dev 10:3156-69 (1996) PMID:8985184
* Chen CM et al. First report of two Taiwanese siblings with sialidosis type I: a 10-year follow-up study. J Neurol Sci 247:65-9 (2006) doi:10.1016/j.jns.2006.03.013
* Caciotti A et al. Type II sialidosis: review of the clinical spectrum and identification of a new splicing defect with chitotriosidase assessment in two patients. J Neurol 256:1911-5 (2009) doi:10.1007/s00415-009-5213-4
